bisphenol A (part 3 of 7)
Danio rerio, Comparative Toxicogenomics Database, MeSH C006780

- cbln2a, cbln2b, cbln8, cbr1, cbx1b, ccdc136b, ccl25a, ccn2b, cd109, cd99l2, cdc14aa, cdh13, cdh18a, cdh4, cdhr1a, cdk15, cdk17, cdk5r2a, cdk5r2b, cdkn1ca, cdo1, celf3b, cetn2, cetn3, ch25hl2, chata, chga, chgb, chia.2, chia.3, chmp5a, chn1, chodl, chpfb, chrna6, chrnb3a, ckbb, ckmt2a, clcn1a, clta, clul1, cnga1b, cnga3a, cntfr, cntnap3, col11a1a, col14a1a, col14a1b, col24a1, col28a1a, col7a1, coq10b, coro1cb, coro2bb, sst6.1, CPLX2, cpne2, cpne4a, cpt1b, crhb, crhbp, crip2, crip2l, crmp1, crp2, crp3, cry1b, cry5, cryaa, crygm2b, crygm2c, crygmx, crygn1, csdc2a, cspg5b, ctnna2, ctnnd2a, gja10a, cxcl12b, cyp27a1.1, cyp2ad2, cyp2ad6, cyp2p6, cyp2x8, cyp4v2a, cyp7a1, cyp8b1.1, cyth1a, cyth3a, cyth4a, dact1, dclk1a, ddb2, ddt, ddx23, def8, desi1a, dgat1a, dhrs12la, dhrs7cb, dhrs9, dhrsx, disp2, dkk3a, dnajb4, doc2a, doc2b, doc2g, dpf1, dpysl5a, dusp23b, dyrk2, dyrk4, ebf1b, edil3a, eef1a1a, eef1a1l2, efna1b, egfl6, egr1, egr2b, egr3, egr4, elovl4b, elovl6, elovl8a, EMP1, endou2, eno2, enox2, enpp7.1, ensaa, eomesa, ephx4, esrrga, etnppl, etv5a, etv5b, eya4, faah2b, fabp6, fads2, faimb, fam107b, fam131ba, fam13b, nalf2, fam167ab, fam43b, fam78ba (PMID 38730555)
- fam91a1, fbxo41, fdft1, fgf12a, fgf13a, fhl2b, fmn2a, fmn2b, fndc4a, fndc4b, fosaa, foxo3a, foxq1b, foxred2, frrs1l, fscn1b, fut9d, fxr2, fxyd6, fzr1b, gabra1, gabra4, gabra5, gabra6a, gabra6b, gabrb1, gabrb2a, gabrb3, gabrd, gabrp, gabrr2a, gabrz, gad1b, gad2, galnt14, galnt16, galnt17, galnt18a, galnt18b, galnt9, galr2b, gas7a, gcdha, gchfr, gdi1, gem, gfap, gfra1a, gfra1b, gfra2b, gfra4a, gjd1a, glcea, glipr1b, glmnb, glra1, glra3, glrba, glrbb, gnaq, gnat2, gnb2, gnb3b, gnb5b, gng7, gpc5b, gphnb, gpnmb, gpr137bb, gpr22a, gpr3, gpr37b, gpr61, gpr75, gprc5bb, gpsm1a, grapb, gria3b, grin3a, grid1a, grid1b, grid2ipa, grifin, grik5, grin1a, grin2aa, grip2a, grk1a, grk1b, grk7a, grk7b, grm1a, grm2a, grm2b, grm4, grm5a, grm8a, grm8b, gsg1l, guca1b, guca1c, guca1d, guca1g, gucy1a1, gucy1b1, gucy2d, guk1b, hacd1, hapln4, hcn4l, hdac9b, hecw2a, hey1, hey2, hhatla, hhip, hif1aa, hivep2a, hlfb, hmgn6, hnrnpa3, homer1b, hoxb4a, hpca, hpcal4, hrh3, hs3st3b1a, hsc70, hsf2, hspa4l, hspb11, hspb6, htr1aa, htr1b, icmt, id4, igfn1.3, igsf21b, il1rapl1a, il1rapl2, impg1b, inaa, ints6l, ip6k1, ip6k2a, iqsec2b, iqsec3a, irx1b, islr2, itga6b, itgb4 (PMID 38730555)
- itih3a.1, itm2cb, itpr1b, iyd, kbtbd11, kcnab1b, kcnb2a, kcnc1a, kcnf1b, kcng2, kcng4a, kcnh2a, kcnh4a, kcnh4b, kcnip1b, kcnip3a, kcnip3b, kcnj11l, kcnj19b, kcnj6, kcnk10a, kcnk15, kcnn1b, kcnn3, kcnq5b, kcns3a, kcnv1, kcnv2b, kctd4, kctd7, kera, kif3a, kif3cb, klf5b, klf8, klf9, klhl17, krt18a.2, krt92, lactbl1a, lef1, leg1.1, lgi1b, lgi3, lhfpl3, lhx5, lhx9, lingo3a, lipg, lmbrd1, lmo3, lonrf1, lpin1a, lrfn4a, lrfn4b, lrit1a, lrit1b, lrit2, lrrc38a, lrrc4.2, lrrc4bb, lrrtm1, lrrtm2, luzp2, mafb, man1b1a, map2, map4l, map6a, map6d1, map7d2b, mapk11, mapk6, mapk8ip1a, mapk8ip3, marchf4b, matn3b, mc5ra, mcf2la, mcf2lb, mctp1a, mdh1ab, meis3, mep1a.1, mep1ba, METTL21C, mfge8a, mfsd2ab, mfsd2b, micu3a, mid1ip1l, mindy3, mipb, mmd, mmp17a, mpp2b, mpped1, mpz, msrb3, mstnb, mtbl, mtus1b, muc5.2, mybpha, myhz1.3, myl1, myl2a, mylipb, myo5b, myoz2b, nab1a, nalcn, napbb, nat16, ncalda, ncaldb, ncs1b, ndfip1, ndst3, ndufs8b, necab1, nefla, neflb, nefma, nell2b, neto1l, neto2b, neurod2, neurod6a, wu:fj39h09, nhsl2, ninl, NKX2.1, nkx2.2a, nlgn2a, nlgn4xa, nln, nmbb, nmrk2, nos1apa, notum2, npas4a, npb, nptna, nptx1l, nptxrb, npvf, nr4a1, nr4a3, nrgna (PMID 38730555)
- nrip2, nrn1a, nrsn1, nrxn3a, nsfa, nt5c1aa, nt5c1ba, ntrk3b, nudt4b, nxn, nxph2a, ogdhl, olfm1a, olfm2b, olig1, ompa, opn1mw1, opn1sw1, opn1sw2, opn3, opn9, oprl1, osbp2a, otofa, otud7a, oxct1a, oxr1a, oxr1b, pald1b, palm1a, pals2b, parp6a, pcdh2a30, pcdh8.1, PCP4, pcp4a, pcp4l1, pcsk1nl, pcsk2, pdca, pdcb, pde11al, pde5aa, pde6a, pde6b, pde6c, pde6d, pde6ha, pdha1b, penka, penkb, per2, pex5la, phactr3a, phf24, phka1b, phkg1a, phkg1b, phyhd1, phyhiplb, pik3r1, pik3r3b, pik3r6a, pisd, pkd2l1, plcxd3, plekhb1, plekhd1, plp1b, plppr3b, plppr4a, plrdgb, pltp, plxdc1, pm20d1.1, pmchl, pnoca, pnp4a, pnp5a, porcn, pou4f2, pou4f3, ppap2d, ppargc1b, ppfibp2a, ppm1e, ppm1na, ppm1nb, ppp1r14ba, ppp2r2ca, ppp4r4, prdm12b, prex1, prickle2a, prickle2b, prkag3b, prkcbb, prkcda, prkg1b, prl2, prmt8b, prph2a, prph2b, prr33, prune2, psd2, ptchd1, pth1b, pth2, pth2ra, ptpdc1b, ptprb, ptpreb, ptprna, pvalb5, pvalb6, pvalb8, pxdc1a, pyya, qpct, rab15, rab18a, rab39bb, rab3b, rab3da, rab41, rab42a, rab6ba, rac3b, ralyla, rapgef5b, rasgrf1, rassf5, rbfox1, rbp2a, rbp3, rbp4l, rcan2, rcan3, rcvrn2, rcvrn3, rcvrna, rdh1, rdh10a, rdh12, rdh8b, rerg, rergla, rgma, rgs16 (PMID 38730555)
- rgs20, rgs3a, rgs7a, rgs7bpa, rgs7bpb, rgs8, rgs9a, rgs9b, rgs9bp, rhbdf1b, rho, rhol, ric8a, rimbp2b, rims1a, rims2b, rims4, rln3a, rln3b, rnd1a, rnd1b, rnf207a, rnf208, rnf34a, rnf41l, robo4, rogdi, rom1a, rom1b, roraa, rorab, rp1l1a, rprml, rrm2b, rtn2b, rtn4r, rtn4rl1b, rtn4rl2a, rtn4rl2b, rundc3ab, rx1, rx2, ryr2a, s100s, sagb, samd4b, samsn1b, scamp5b, scdb, scg2b, scg3, scgn, scn1bb, scn2b, scrt1a, scrt1b, sdr39u1, sec14l1, sec14l7, selenou1a, selenow1, mien1, sema3h, septin5a, septin8b, septin15, septin3, serinc1, sez6a, sez6l, sfmbt1, sfxn3, sgk3, sh2b2, sh3bp5b, sh3gl2a, shank3b, shc3, SHISA6, shisal1b, shox, sik2a, skor1a, slc12a7b, slc14a2, slc15a2, slc16a7, slc17a6b, slc18a3a, slc1a1, slc1a2a, slc1a3a, slc1a8b, slc24a2b, slc25a18, slc25a23a, slc25a24, slc25a29, slc25a33, slc25a3a, slc25a4, slc25a47a, slc25a55b, slc29a4a, slc32a1, slc35f4, slc35g2a, slc35g2b, slc37a4b, slc43a1b, slc45a1, slc4a4a, slc4a8, slc52a3-1, slc5a7a, slc6a19b, slc6a1b, slc6a22.2, slc6a3, slc7a10a, slc7a10b, slc7a14a, slc9a7, slco3a1a, slco4a1, slitrk2, slitrk3b, slitrk4, slmapb, smc1a, smoc2, sms, smu1b, snap25a, snap91b, sncgb, snn, snrkb, sntg2, snx8b, sort1b, sox14, sp5a, sp5l, spa17, sparcl1, sparta, sphkap, spock2, spock3 (PMID 38730555)
- sppl2b, spred3, sprn, spry4, sptbn5, srpk1a, sst1.1, sstr1b, st6gal1, stac, stard15, stk25a, stk38l, stmn1b, stmn2a, stmn2b, stmn3, stx1b, stxbp1a, stxbp4, stxbp5a, sulf2a, sult1st6, sv2a, sv2bb, sybu, syk, syn2b, syngr3a, syngr3b, synpo2b, sypa, sypb, syt10, syt13, syt3, syt5a, syt9a, syt9b, tac1, tac3a, tac3b, tafa5l, tal2, taok3b, tbc1d24, tbc1d32, tbx2a, tent4b, tent5ab, tfap2b, tgm2a, thbs4a, thraa, tlcd3ba, tlr7, tlx3b, tmcc2, tmeff2a, tmem119b, tmem163b, tmem178a, tmem179aa, tmem198ab, tmem229b, tmem237a, tmem255a, tmem41ab, tmem63c, tmem8b, tmsb2, tmtops3a, tmx3a, tnni1c, tnni2b.2, tnnt1, top1b, tp53inp1, tpi1a, trarg1a, trh, trim2b, trim35-13, trim9, trmt9b, tspan33b, ttbk1b, ttc39c, ttc7a, tuba1c, tuba2, tubb2, tubb5, ubald1a, ubash3bb, ucn3l, ucp1, ulk2, unc119b, unc5db, unm_sa1261, usp21, usp2a, ucn1, vamp1a, vgf, vim, vip, vsnl1a, wasf1, wdr17, wsb2, wscd1b, xkr8.2, xpc, xxylt1, yjefn3, ywhag1, ywhag2, zanl, zfpm2a, zfpm2b, znf536, znf574, zwi (PMID 38730555)
- abcg2a, abhd14b, abl1, acacb, acadsb, acanb, actn1, acvr2ba, adam10b, adam17b, adam22, adamts17, adamts5, ADCY9, adh8b, aftpha, aftphb, agap3, agfg1a, agpat5, agr1, ahnak, ahr1b, akt3a, akt3b, ank1a, ank3b, ankle2, ankrd13b, anxa4, ap2m1b, apbb1, apoba, apof, aqp4, arel1, arfgap2, arhgap46b, arhgef10, arid3c, arl15b, arpc5b, aspm, atad1a, atf5a, atg2a, atp6v0b, atp8b1, atrxl, atxn7l3a, avpi1, azi2, bcl11ab, bcl9, bco1, bcr, blvrb, bnip2, bnip3la, bod1l1, brpf3b, brsk2a, brwd1, btbd8, c3b.1, ca2, cacna1bb, cacna1sa, cacna2d4b, cadm1a, cadpsa, cant1b, capn12, CASKIN2, cbx6b, ccn2a, cdc42bpaa, cdc42bpab, cdh10a, cep104, cep55l, cerk, cfh, cgnl1, chl1a, chmp6b, cita, cited4a, ckap5, clcn6, clip1a, cngb1a, cnp, col11a1b, col17a1b, col27a1b, col4a2, col5a3b, col6a4a, col7a1l, colec12, copb2, csde1, cttn, cul4a, cyp51a1, cyth2, daglb, dapk3, dbpb, dcaf8, dcbld2, ddx1, dennd1a, dennd1b, dhcr24, dhfr, dhrs7b, diaph2, DLG4, dlg5b.1, dmd, dmgdh, dnajb2, dnajb6a, dnajc16l, dnm2a, dock1, dock3, dock5, dsg2.1, dst, dtnbb, dtx4b, eea1, eeig2a, efcc1, efna1a, efna5b, eloa, emilin2b, epb41l3b, epc1b, epha6, erc1b, f8, fam13a, fam169ab, fam184ab, sack1c (PMID 33243503)
- fance, fat2, fbn3, fcer1g, fez2b, fgf6a, fhip2a, fibcd1a, fmnl2a, fyco1a, gatad2b, gldc, gli2a, gls2a, gls2b, gna15.1, gnal2, gnas, gnat1, gnb1a, gnb5a, gnl1, golm1, gpcpd1, gpr158a, gpr179, gpr37a, gprc5c, gramd1bb, grb2a, gria2a, gria4b, grk3, herc1, hip1, hist1h2a6, hk1, hmga2, hmmr, hs6st1a, hsd17b4, igf2r, igfn1.1, inab, inpp5b, iqsec3b, irs2a, isca1, itcha, itga3b, itga4, itgav, itgbl1, itih2, itpr2, jarid2b, kazna, kaznb, kcnd1, kcng3, kdm1a, kdm2aa, kdm4aa, kdsr, kiaa0930, kif1ab, KIF3C, kif7, klc1a, klc4, kmt2ba, lamb2, lamc1, lamc3, lamtor1, larp1b, lats2, lrrc8c, lrrfip1b, luc7l3, lypc, lyst, mag, map3k12, map7d1b, mapk13, mapk8a, marcksa, mark4a, mat2ab, mbd1a, mbd5, mboat2a, meltf, mfn1b, micu1, mink1, mlec, mmrn2a, mospd2, mpdz, mpeg1.2, mrc2, mri1, msh6, msi1a, msx3, mtcl1, mtcl2, mtcl3b, mtor, myh10, myh9b, myhc4, myhz1.1l, myo10, myof, myom1a, myom1b, mzt2b, napgb, ncbp3, nckap5l, necab3, nfil3-6, nfixb, nfyc, nol4lb, nptxra, nrcama, nt5dc3, ntm, ntrk2a, nuak1a, numa1, numbl, osbp, otud5a, p2rx5, palm2akap2, pbrm1l, pcdh15a, pcdh1g26, pcdh20, pcsk1, pdzk1, pdzrn4, peak1, per1a, pheta1 (PMID 33243503)
- phf8, phldb1a, pitpnab, plcl2, zgc:112023, plekhg4, plod2, pls3, plxna2, polrmt, pparab, ppm1ka, ppp1r12c, ppp1r9ala, ppp1r9bb, ppp2r2aa, ppp2r2cb, ppp6r2b, prdm1b, prkdc, prom2, prrc2b, ptcd3, ptpn21, ptpn9b, ptpra, pum1, pum2, pycard, pygb, rab11fip1a, rab11fip4a, rab8a, rabep1, rabgap1, rad21b, rad50, ranbp10, rasa3, reps2, rhcgl1, rilp, rims1b, rims3, riok3, rn7sk, rnf213a, rock2b, rp1l1b, rpph1, rps6ka4, rps6ka5, rrbp1b, rtkn2, ryr1a, scaf8, scin, scinlb, scn8aa, scn8ab, sema3e, serbp1b, setd1ba, setx, sf3a1, sgsm2, sh3gl1b, sh3tc2, shank1, si, slc16a5b, slc1a5, slc25a1b, slc2a1b, slc37a1, slc6a16a, slc6a6b, slc6a8, slc7a1a, slc8a1b, slc8a2b, slc8a4a, slco1c1, slit1a, smc2, smg5, snip1, snx13, snx1a, snx9a, soul4, sptbn4b, sptbn4a, srcin1a, stard9, stk38a, stk40, strn4, stx16, stx2b, stxbp5b, syne1a, syne2a, syngr1a, syt7a, sytl4, tesk2, tgfa, tgm2b, thap12b, tiam1b, tiam2a, tlk1a, tlk2, tln2a, tmem71, tmub2, tom1, tpd52, traf2b, traf3, trpa1b, trpm4b.2, tshz2, txnipb, tyr, ubb, ube2d4, ubxn2a, usp11, usp24, usp31, usp47, utrn, vars2, vps4a, vsnl1b, wapla, wdfy3, wdr44, wwc1, xpr1a, xylt1, ylpm1, ythdc1, zbtb10, zbtb41, zbtb8b, zc3h7bb, zdhhc5a (PMID 33243503)
- zeb2b, zfp36l1a, zfx, zfyve16 (PMID 33243503)
- aass, abca4b, ablim2, abtb1, acy3.1, ada, ada2a, coq8aa, adh8a, adss1, aglb, ak4, akap13b, aldh6a1, aldoaa, aldoab, alox12, ampd1, ampd3b, ankrd6b, antxr2b, apool, arg2, asb10, asb13a.1, asb14b, asb16, asb2a.1, asb5a, asb5b, atg13, atg9a, atg9b, atp1a1a.5, atp1a2a, avl9, b9d1, bcl2l10, bin1b, bmpr1bb, calcoco1a, cand2, capzb, cavin4a, cdc123, cdkn1bb, cep63, chchd6a, chrna1, cisha, ciz1b, clic5a, cmc1, cox6a1, cs, cyb5r4, cyp3c3, dcn, ddit3, desma, dlst, dnmbp, dok7b, dtnbp1a, dzip1, eef2k, eif4ebp3l, elp2, epm2a, eral1, esd, fabp1b.1, fars2, fbxo32, fbxo40.1, fbxo9, fgf1a, fth1b, ftr14, ftr16, ftr37, ftr56, ftr61, ftr67, fxr1, ggnbp2, gmpr, golga2, gorab, gpib, gucy2f, gyg1a, gyg1b, gys1, hopx, ids, immp1l, ing5a, klhl27, irak3, rbp3, irbpl, kbtbd12, klhl30, klhl31, klhl38a, klhl38b, klhl40a, klhl43, klhl6, ldb3a, limch1b, lims2, lipt2, lmcd1, lnpka, lrrc39, maf1a, man2c1, mapkapk3, mbtps2, mdh2, mecr, metap2a, mid1ip1b, mif4gda, miga1, mknk2b, mkrn1, mmp17b, mmut, mrps35, msmo1, mss51, msto1, mtfp1, mtrf1, myf6, mylipa, myod1, naa50, nbr1a, ndel1a, ndel1b, ndufa12, ndufv2, ndufv3, neu3.3, nfe2l1a, nfil3 (PMID 30248606)
- nipsnap2, nme2b.2, nme4, nme6, ntmt1, nudt4a, ogfod1, opn1lw1, opn1mw2, opn4.1, opn4a, osbpl7, osr2, pbx2, pcmtd1, pcmtd2a, pdha1a, pdhx, pdk2a, pdk2b, pdk4, pdlim7, pdpr, pfkfb1, pfkma, pfkmb, pgam2, pgk1, pimr65, pkig, pklr, pkmb, plcd3a, pnpla2, pnrc2, popdc1, ppp1cb, ppp1r3cb, prkcq, prph2lb, psme4a, ptp4a3a, pycr1b, pygma, rab3gap1, raf1a, rbfox1l, recql5, rgcc, rgs13a, rlbp1b, rnf152, rnf169, rnf207b, rpe65a, rpgrip1, rxrbb, rxrgb, selenos, serac1, sftpbb, sgcg, sh3bgr, sh3gl3b, sh3glb1b, sh3rf2, shrprbck1r, sirt3, slc25a11, slc25a34, slc25a43, smad9, smg6, smyd1a, smyd1b, smyd2a, sobpb, socs2, sod3b, ssh2a, stac3, tamm41, tars3, tbxas1, tecrb, tecrl2b, thap1, themis, thoc5, timm23a, tmem11, tnfaip8l2a, tnnt2d, tnnt3a, tob1b, trim108, trim109, trim35-33, trim44, trim55a, trim55b, trim63a, trim63b, trmt10c, ube2b, ubox5, unc119c, upp2, usp13, usp28, usp44, vcla, vdac2, vps26a, vrk2, vsx1, wdr45, wdr45b, wipi2, wwp2, xirp2b, xpnpep1, yaf2, yars2, ypel2a, ypel3, zfand5b, zfp36l2, zftraf1, zranb1b (PMID 30248606)
- abca12, abca1a, adgrv1, adob, aifm4, aldocb, ank1b, ank2a, ankrd9, apoa4b.1, apoa4b.2, apoa4b.3, apobb.1, apoc2, apoda.1, apoea, apoeb, ark2cb, b3gnt5a, b4galt1, bicdl2, bsnb, caly, caspb, ccl25b, cebpb, cetp, chd5, chmp1a, ckmt1, cnih2, col12a1b, col6a3, cox4i1l, creb3l1, crybgx, crygm3, crygm4, csrnp2, cyp2r1, dao.1, dao.2, dao.3, ddit4, dedd2, defbl1, dhrs13a.2, diabloa, dpydb, dscaml1, dync1h1, egln2, egln3, enam, ep300b, epd, epdl2, ephb6, fabp10a, FAM83H, fat1a, fdps, fgd, fkbp5, flncb, fosab, ftr86, g6pc1a.1, g6pc1a.2, gadd45ba, gnb3a, gngt1, gngt2b, gpx4a, gstm.3, HBZ, hectd4, herc2, hif1an, hmcn1, hspb9, huwe1, ier2b, il17ra1a, inpp4ab, itgb1b.2, itpkcb, itsn1, junba, kcnc2, kcnc3a, kdm5ba, klf2a, klf3, kmt2cb, krt15, lama5, lgals1l1, lgals2a, lrrc20, macf1a, matn1, mettl4, MUC5AC, muc5.2, mycbp2, mylk4a, myoz2a, myoz3a, nansb, neb, nefmb, neurod6b, nme2a, nmnat1, nos2b, nrap, nudt17, obscnb, opn1lw2, pabpn1l, pfkfb3, pfkfb4b, pgpep1l, pik3r3a, pim2, pkp4, plecb, plekhg5a, plgrkt, plxna1b, ponzr3, ponzr4, postna, ppp1r3b, prkg1a, prss1, ptbp2a, ptprdb, ptprt, pygmb, rasd1, raver2, rel, rgl3a, rlbp1a, rnf145a, rnf19b, rnf41, rs1a (PMID 29458080)
- ryr2a, s100a10a, sardh, sdr42e2, sec23b, sgk2b, sik1, sik2b, slc13a2, slc16a12b, slc16a3b, slc22a31, smg1, smim14, socs3a, spegb, stk35, stx11b.1, sult2st1, sult2st2, syn1, syne1b, syt5b, sytl2a, tagln3b, tcap, tcima, tead1b, timm29, tm4sf4, tmx3a, tnni2b.1, tns1a, tpm4b, trdn, tsc22d2, ttn.1, ttn.2, tulp4b, ube2h, uox, wsb1, xirp2a, zbtb20, zc2hc1a, zdhhc2, znf292b (PMID 29458080)
- a2m2d, adora2ab, afp4, ak3, akt1s1, aldob, ankrd37, anxa6, apoa1b, arl5c, arl6ip5a, arrdc2, asah1a, b3gnt2b, bambia, bckdhbl, bhmt, bms1, caska, castor2, cbx2, ccng2, cd36, cers2b, cited2, cndp2, cramp1, crlf3, cry4, csrp3, cst3, ctsba, ctsc, ctss2.1, cxcr4a, cxxc5b, cyp1a, cyp2x6, daam1a, dennd11, dennd2db, dennd6b, dhx32a, efhd1, eif1axa, eno3, entpd1, ephx5, fabp2, fbp1b, fbxl5, fbxo34, fbxo46, fetub, flad1, foxh1, gapdh, gapdhs, gata6, gatm, glula, gmpr2, gpd1b, gpd1c, gpia, gstt1b, h1-0, hkdc1, hsd3b2, ipcef1, jmjd6, katnbl1, kcnk6, lad1, ldha, map1lc3cl, mcl1b, mcoln3b, mdm2, mief2, mis18bp1, mmp30, mogat2, mrpl45, mta3, mthfd1b, mthfr, mttp, mvp, ncln, ncoa4, ncs1a, ndrg1a, nipsnap1, npas4l, npc1, npc2.1, nt5dc2, nudt5, nupr1a, osbpl10b, otop1, p4ha1b, p4ha2, paics, pax8, pck2, pfklb, pgam1a, pgm1, pik3ip1, pkma, pla2g12b, plin3, plod1a, plxnb2a.1, pnhd, pnp5b, ppm1h, ppp1r3da, prelid1a, psap, pxdc1b, rasgef1ba, rimbp2a, rltgr, rax, scarb1, scpep1, selenon, serpina1, sesn3, sgms1b, six7, slc13a4, slc16a3b, slc22a5, slc38a5b, slc3a2a, slc3a2b, slc47a1, slc7a8a, slc8b1, spns2, stm, vamp7, tktb, tm6sf2a, tm9sf3, tpi1b (PMID 37752410)
- ved, ventx, vhl, vox, vps9d1, zfp36l1b, znf1065, znf1086, znf395a, znrf2a, zpr1 (PMID 37752410)
- ackr5, anapc11, atg101, atg12, atg4c, atp5f1c, atp5f1e, atp5mg, atp5mc3b, atp5mea, atp5meb, atp5pd, atp5pf, atp5po, bada, baxa, casp6b.2, caspa, cflara, cox5aa, cox5ab, cox6b1, cox6c, cox7a2a, cox7b, cox7c, ctsbb, ctsh, ctsk, ctso, ctsz, diablob, dram1, dram2b, gabarapa, gabarapb, gabarapl2, gadd45ab, gadd45bb, gadd45ga, gpr137, gpr141, gpr155a, gpr183a, hspe1, ins, map1lc3a, map1lc3b, mir2189, ndufa1, ndufa11, ndufa2, ndufa3, ndufa5, ndufa6, ndufa7, ndufab1a, ndufb1, ndufb10, ndufb11, ndufb2, ndufb6, ndufb7, ndufb8, ndufb9, ndufc1, ndufc2, ndufs3, ndufs4, ndufs6, ndufs7, nfkbiaa, prf1.7, rbx1, rgra, rtn4ip1, sdhc, sirt2, sirt5, socs3b, tnfaip2b, tnfaip6, tnfaip8l3, tuba8l2, uqcrh, uqcrq (PMID 29027980)
- fto, ftr06, gda, gpr139, hexa, htr1d, iffo2a, itga11b, itga6l, lpcat3, maff, mep1a.2, mep1ba, mia, mrrf, msh2, pgm5, pla2g1b, pnp4b, prdm9, prokr1b, psmc6, rab19, rab3c, rh50, rpl36a, sbspon, serpinb1l1, shank2b, srrm4, srsf7a, sult1st2, taco1, tm9sf2, tmem106a, traf1, ugt5a4, zc4h2, zfr (PMID 36851052)
- apaf1, aplp1, arxa, asic2, atoh1a, cd82b, celsr1a, FAIM2, gbx2, ift172, map1b, plxna4, rfx4, slc1a2b, smad3a, smo, tfap2c, trpv1, tyro3 (PMID 23557687)
- aqp12, atf6, creb3l3a, creb3l3b, ctnnb1, hmgcra, hmgcrb, insig1, lamp2, lmna, lpgat1, lrp1ab, lsr, mbl2, serpine1, slc30a7, srebf2, steap4, tfpia (PMID 35598417)
- ago3b, c7b, ebi3, eps8l1a, kcnk1a, prkcdb, prkchb, rdh10b, rgs2, slc16a9a, sptlc2b, trib1, tspan34b (PMID 30826544)
- acadm, camk2d2, cebpg, got2b, hsd17b8, krt8, lim2.4, mdkb, ndrg1b, pvalb7, yipf1 (PMID 22194820)
- cat, ifnphi1, mpx, mxa, myd88, rag1, rag2, sod2, ticam1, tlr2, tlr3 (PMID 28806546)
- cbr1l, cyp11a1.1, egf, gpx1a, hbegfa, igf3, inhbab (PMID 33254711)
- cyp2u1, hhla2b.2, hist2h3c, histh1l1, macroh2a2, phospho1, tfr1b (PMID 32836160)
- dnmt3ab, dnmt3ba, dnmt3bb.1, esr1, esr2a, lhcgr, pgrmc1 (PMID 26911650)
- atp2a2b, insra, insrb, myh6, myl7, sox2 (PMID 26322593)
- hmox1a, il10, il12a, nfe2l2a, nqo1, tgfb1a (PMID 38992409)
- ahsga, anxa1a, anxa1c, krt17, s100a11 (PMID 28780062)
- dio1, dio3b, sult1st1, sult1st3, ugt2a1 (PMID 25544063)
- dnmt1, dnmt3bb.2, dnmt3bb.3, lrp5, sp3a (PMID 26562050)
- ar, cbsa, cyp1a, DNMT3B (PMID 30906313)
- bcl2a, bdnf, gstp1.1, mfn2 (PMID 37741213)
- cart4, faah2a, lepa, pparaa (PMID 27014939)
- acox1, cpt1aa, pparda (PMID 32143076)
- atp2a2a, cacna1c, cacna1g (PMID 37418940)
- bmp15, cyp11a1.1, pgrmc2 (PMID 31272786)
- ccnb1, kat6a, sycp3 (PMID 30818116)
- cyp11c1, jak2a, npy (PMID 36811785)
- dlx2a, sp7, wnt16 (PMID 36126548)
- igf1, igfbp5b, igfbp6a (PMID 29803886)
- aldh1a3, ugdh (PMID 21269433)
- cxcl8a, tnfa (PMID 29902668)
- cyp17a1, star (PMID 28765074)
- cyp19a1a, mecp2 (PMID 27120497)
- esr2b, gabra2a (PMID 34808222)
- gclc, sod1 (PMID 27750016)
- ldhba, pfkfb2a (PMID 39855486)
- mbpa, syn2a (PMID 34679774)
- olig2, slc17a7a (PMID 40466997)
- cxcr4b (PMID 31349731)
- cyp19a1b (PMID 36195136)
- dgat2 (PMID 29723837)
- gsr (PMID 37394128)
- ptgs2b (PMID 29689525)
- thrb (PMID 21684237)
- tnnc1a (PMID 36805134)
- traf6 (PMID 23606268)

Bisphenol A results in increased methylation of intron:
- aak1a, aass, abcb11b, abcb7, abcc10, abcc3, abcc6a, abcd1, abcg2b, abhd17ab, abi3bpb, ablim1a, abtb1, acadvl, acap1, acap2b, acap3b, acat1, ace, acer3, acin1b, acot7, acoxl, acsl1a, acsl2, actr2a, acvr1ba, adam8b, adam9a, adamts6, adamtsl2, adamtsl4, adarb1b, adgrb3, adgrg4a, adipor2, adra1aa, adra1ab, afap1l2, agap2, agfg1a, ago2, ago4, ahr1b, ahsa1b, aifm3, ajuba, ak5l, akap12b, akap17a, akap1a, akt3a, aldh7a1, alox5ap, alpi.1, ampd1, anapc1, angpt2b, ankhd1, ankib1a, ankrd11, anks3, ano11, anxa6, ap1g1, ap2a1, apba1b, apba2b, apbb1, apeh1, ar, arfip2a, arfip2b, arhgap17b, arhgap27, arhgap31, arhgap32b, arhgap35a, arhgap45b, arhgef10, arhgef10la, arhgef2b, arhgef9b, arid5b, arl10, arl15a, arl3l1, arl8a, armc5, armc9, armh1, arpc2, arpc4l, arpp21, arr3a, arvcfb, asah1b, asah2, asb12b, asic1a, asic1b, asic1c, asic4b, asl, aspm, ate1, atf6, atf7b, atg4b, atic, atp11c, atp1a1a.4, atp1b1a, atp2c1, atp6v0cb, atp6v1b2a, atp6v1c1a, atp8a1, atp8b5b, atraid, atxn1a, atxn7, auh, auts2a, b2m, b3gat1b, b3glcta, b3glctb, b3gnt2b, b4galt5, babam2, bach2b, barx2, basp1, batf, bbs9, bbx, bcar3, bcl2l11, bet1, bicc1a, bicc1b, bicc2, birc6, blk, bloc1s3, bmi1a, bmper, bmpr2a, bmpr2b (PMID 30906313)
- bnc2, boc, boka, borcs8, brat1, brd3b, brdt, brf1b, brinp1, brk1, bscl2l, bsnb, btaf1, abtb3a, abtb3b, btk, c1ql4b, c1qtnf7, c2cd3, c3b.2, c4, ca4a, cabin1, cables2b, cabp1a, cacna1ab, cacna1da, cacna1hb, cacna1ia, cacna2d2b, cacna2d3, cacng3a, cadm1a, cadm2a, cadpsa, cadpsb, calb2b, calcoco1a, cald1b, calm1b, camk1db, camkva, camsap1a, camta1b, capn3a, carhsp1, caska, casp17, casp3b, cavin1a, cc2d2a, ccdc169, ccdc174, ccdc25, ccdc85al, ccl38.1, cct6a, cd302, cd74b, cd81a, cdadc1, cdc14ab, cdc23, cdc34a, cdc42bpaa, cdc42se2, cdh13, cdh2, cdh4, cdhr2, cdk5rap1, cdk6, cdon, cecr2, cemip2, cep112, cept1a, cerkl, cers3b, cers5, cfap100, cfap97, cfb, chchd6a, chd1, cherp, chfr, chl1a, chm, chrm2b, chrna2b, chrna4b, chst15a, chsy3, chtf18, cip2a, cita, cited2, clcn5b, clcn6, clec19a, clk4b, clocka, clptm1, clta, clu, ift38, clvs2, cnbpa, cnga2a, cnih2, cnot11, cnot6a, cnot6b, cntfr, cntn3a.2, cntn5, cntnap5b, coasy, cog3, cog5, cog7, col12a1b, col16a1, col17a1a, col1a1b, col5a2b, col7a1, col8a1b, commd2, copz1, coq8aa, cp, cpeb1a, cpeb2, cpeb3, cplane2, cplx2a, cpne4a, cpne4b, cpne9, cpo, crb1, crim1, crlf3, crmp1, crocc2, crppa, crtac1b, crtam (PMID 30906313)
- crtap, crtc2, crybg1a, csad, csf1ra, csgalnact1a, csmd2, csmd3b, csnk1g1, cspg4, csrp1a, csrp2, ctdnep1b, ctdsp1, ctdsp2, ctdspla, ctif, ctnna1, ctnna2, ctnnd2a, ctr9, ctxn3, cuedc1a, cux1a, cwc27, cxadr, cxxc1b, cxxc5a, cxxc5b, cybc1, cyld2, cyp2ad2, cyp2p10, cyp2p7, cyp2v1, cyth1b, cyth3b, cyth4b, daam1b, dacha, dachb, dact3a, dapk1, dbn1, dchs1a, dchs1b, dclk1a, dclre1c, dctn4, ddrgk1, ddx6, dennd2da, dennd5b, dgat2, dgkb, dhcr7, dhrs7cb, dhx29, dido1, dip2ba, dip2bb, dip2ca, dipk2ab, dkk2, dlg1a, dlg1b, dlg2, dlgap2a, dlx5a, dnah2, dnah5, dnah5l, dnajb13, DNAJC11, dnajc18, dnajc9, dnd1, dnm1a, dnmbp, dnmt3bb.1, dock11, dock5, dock9b, dph7, dpyda, dpysl2b, draxina, drc5, drc9, drp2, dscama, dusp11, dusp19b, dvl2, dysf, dzip1l, e2f7, ebf1b, edar, edem1, edrf1, efcab7, efl1, efna3a, efs, egfl6, egr3, ehbp1, ehbp1l1b, ehd1b, eif4g3b, eif5b, elf2b, elk4, eloal, elovl1b, elp3, emid1, eml1, emsy, en1a, enox2, enpp7.1, ensab, entpd6, eogt, epdl1, unm_sa34860, ephb1, ephb2b, ephb3a, ephx4, epoa, erbb2, erbb3b, erbin, erc1b, erc2, erich1, ern2, errfi1a, esama, esco2, esr2a, esrra, ess2, etnk1, etnk2, etv1, etv7 (PMID 30906313)
- evi5b, evx1, exoc2, exoc4, exoc6, exoc6b, ext1b, extl3, ezra, f8, faah2b, fabp3, fabp4a, faf2, eeig2b, fam131c, fam133b, fam135a, fam167ab, entrep2, fam193b, fam199x, fam221a, fam222aa, fam3a, sack1hb, fancd2, farp2, fars2, fasn, fat1a, faxdc2, fbln1, fbln2, fbrsl1, fbxl18, fbxl5, fbxo38, fbxw11a, fez1, fgb, fgd4a, fgd5a, fgf11a, fgf11b, fgf13b, fgf18a, fgf18b, fgf24, fhl1b, fhod1, fig4a, fis1, fkbp5, fli1, flncb, flt1, fn1b, fnbp1l, fnbp4, fndc4a, fnip1, foxo1b, foxp1a, foxp4, foxred1, frem2a, frem2b, frg1, frmd5b, frmd8, frmpd1b, frmpd3, frmpd4, fryb, fstl5, ftr59, fuca1.1, fut8a, fxn, fxr1, fyco1a, gabbr1a, gabbr1b, gabra1, gabra3, gabra4, gabra5, gabrb4, gabrr3a, galnt11, galnt13, galnt3, galnt9, galt, gas2l3, gas7a, gba2, gbe1a, gcgb, gdap1l1, gde1, gdpd5a, gemin5, gfm1, gfra2a, gfra3, gfus.3, gga1, ggt7, ghrh, ghrhra, gid8b, gigyf1a, gja12.2, gja13.1, gjb1b, glg1b, glis2a, gls2b, glt8d2, glyctk, gmds, gmppb, gna11a, gnb4b, gne, gng3, golga2, golga7bb, golim4b, gorab, got1, gpatch2, gpc1b, gpc4, gpc5b, gpc6a, gpc6b, gpd1a, gphna, gpr153, gpr174, gpr55a, gpx1a, gpx3, gramd1a, gramd2aa, grapb, grb7 (PMID 30906313)
- grhl2b, gria1b, gria3b, grid1a, grin2ab, grin2cb, grinaa, grk3, grk4, grk6, grm2a, grm2b, grm6b, grm8b, grna.1, grna.2, grnas, gsg1l, gsg1l2b, gstcd, gstp1.1, gucy1b2, guf1, gusb, gys1, gys2, hars, hat1, haus3, haus4, hcfc1b, hcrtr2, hdac12, hdac3, hdac4, hdac5, hdac6, hdx, heatr6, helt, herc3, herc56.3, hhla2a.1, hif1ab, hipk1a, hipk2, hk2, hmces, hmcn1, hmgb1a, hmgcs1, hmgn6, hmox2a, hnrnph1, hnrnpm, hnrnpub, homer3b, hoxc10a, hoxc3a, hpda, hs2st1b, hs3st3l, hs6st1b, hsp90ab1, hsp90b1, hspa14, hspa9, hspg2, htatsf1, htr2cl1, htr7c, hyal1, ift56, ift70, igf2bp1, igsf5a, il10, il11ra, il12bb, il16, il17rc, il1rapl1a, il1rapl1b, il1rapl2, il2rga, ilk, hacl2, immt, ino80, inpp4b, inpp5b, inpp5ka, ints11, ints2, ints8, ip6k1, ip6k2a, ipo4, irak1, irf9, irx4b, itga1, itga3b, itga4, itga9, itih3b.1, itih5, itpk1b, itpkb, itpr1a, itpr1b, itsn1, itsn2b, ivns1abpa, jag1a, jag2b, jagn1b, jak2b, jam3b, jhy, jmjd1cb, jph2, jupb, kalrna, kansl1a, kat6a, kaznb, kcmf1, kcna2b, kcnab2b, kcnc1a, kcnc3a, kcnd2, kcng4a, kcnh1a, kcnh1b, kcnh3, kcnh4a, kcnh5a, kcnh8, kcnk4a, kcnma1a, kcnn2, kcnq3, kctd7, kdelr2b, kdf1a, kdm6ba, kdm6bb, kdm7ab (PMID 30906313)
- kdr, khnyn, kiaa1549la, kif17, kif1aa, kif20a, kif23, kif26aa, kif26bb, kif4, kifap3a, kirrel1a, kirrel3a, kita, kitlgb, kl, klc4, klhl14, klhl31, klhl43, kmt2bb, kmt2e, kng1, knl1, knstrn, kpna7, ipo5, krt15, krt222, ksr1a, ksr2, ktn1, lama5, lamc1, lars1b, lcp1, lcp2a, ldb2a, ldhba, lef1, lgi1a, lgi1b, lgi3, lhfpl4b, lhfpl6, lim2.1, limch1b, limd2, lin28b, lin54, lipia, lman2, lmbrd1, lmcd1, lmf2b, lmnb1, lmo4b, lmx1a, lmx1ba, lnpkb, lnx1, lonp1, loxl2a, lpcat4, lpp, LOC797812, lrig1, lrmda, lrp1ab, lrp2a, lrrc45, lrrc74b, lrrc75bb, lrrc8c, lrrtm4l1, lsr, ltb4r2a, ltbp1, lxn, lyst, maco1b, macrod1, mad1l1, mag, magi1b, magi2b, magixa, malt1, mamdc2a, mamdc2b, maml1, man1a1, map2k6, map3k20a, map3k3, map3k4, map3k7cl, map4k3a, map6a, mapk11, mapk7, mapk8ip2, mapkap1, mapkapk2a, mapre1b, mapre2, maptb, marchf5, marchf9, mast1a, matn3a, mbnl2, mboat2a, mbtps2, mcc, mcoln2, mecom, med30, mef2b, megf10, megf6a, megf8, meis2a, meox2b, mesd, mettl16, mettl25, mettl3, mffa, mfn1b, mfn2, mia3, mical2a, mical3b, micall1a, micall2b, micu3a, mid1, mier2, minpp1a, mkln1, mlphb, mmel1, mmp13a.1, mmp17a, mmp17b, mmp23bb, mmp30, mob3c, mocs3 (PMID 30906313)
- mogat2, mon1bb, meioc, mpp1, mpped1, mpripb, mpv17, mrpl48, mrps5, msraa, mst1ra, mta2, mtcl2, mtmr1b, mtmr6, mtmr7b, mtnr1aa, mtnr1bb, mtrex, mtrr, mtss1, mtus1b, mtus2a, musk, mustn1b, mvb12ba, mxb, mxd3, mxi1, myh11b, myh7ba, myl10, myl6, mylk5, myo1b, myo1ha, myo6b, myom1a, myot, myt1la, n4bp3, nadsyn1, naf1, nansa, napab, napga, naprt, aspnat, nav1a, nav1b, nbeab, ncanb, ncapd2, nckap1, ncoa2, ncoa3, ncoa4, ncor2, nde1, ndnf, ndrg3a, ndst1a, ndst1b, ndst2b, ndufab1a, nectin1a, nedd8, nelfa, nell2b, net1, neurl1b, nexmifb, nf1b, nf2a, nfe2l2a, nfia, nfixa, nfkb1, nfrkb, nfu1, nfyc, nherf1a, nhsl1a, nhsl2, niban1a, niban1b, nid2a, nipblb, nisch, nkain2, nkain4, nkd2b, nlgn2a, nlgn2b, nlgn3a, nlrc3, nlrc7, nme4, nme5, nme9, nos1, notch1a, npffr1l2, nphs1, npm1a, npm1b, npnta, nptx2b, npy2rl, nrbp2b, nrg2a, nrip1b, nrp2a, nrxn2a, nsd1a, nsd1b, nt5c2l1, nthl1, ntm, ntn1a, ntn1b, ntn4, ntn5, ntrk2a, nudt14, numa1, nup153, nup210, nup58, nup62l, nus1, nxf1b, nxn, nxph1, nyap2a, ogt.1, ogt.2, olfm1a, olfm2a, olfml1, opcml, opn1lw2, opn1sw2, opn8a, orc6, osbp, osbp2a, osbpl2b, otofa, otx1 (PMID 30906313)
- otx2a, p2ry10, p3h2, pacsin1a, pacsin1b, pag1, pak6b, palm1a, pan2, papss1, pard3ab, pard3ba, park7, parp3, parvab, patj, pax7b, paxbp1, pbx3a, pcbp4, pcdh10a, pcdh12, pcdh15a, pcdh1a, pcdh1a3, pcdh1g1, pcdh1g11, pcdh1g2, pcdh1g26, pcdh1g3, pcdh1g33, pcdh1g9, pcdh1g5, pcdh1g27, pcdh1g28, pcdh2a22, pcdh2a27, pcdh2a28, pcdh2a32, pcdh2a33, pcdh2a34, pcdh2a36, pcdh2a39, pcdh2a8, pcdh2a29, pcdh2g13, pcdh7a, pcloa, pcm1, pcmtd1, pcolcea, pcp4a, pcsk1, pcxa, pcyox1l, pdcd10a, pdcd7, pde1a, pde1cb, pde4ba, pdgfra, pdgfrb, pdhb, pdlim3a, pdlim7, pds5b, pdzrn3b, pecr, peli2, pex5la, pex7, pfkfb2b, phex, phf12a, phf14, phf21b, phf24, phka1b, phldb1a, phtf1, pigt, pik3c3, pik3r5, pik3r6a, pip4p1a, pip4p2, pip5k1bb, pip5k1ca, pitpnab, pkd1l2a, pkdcca, pkdccb, plcb1, plcd1a, plce1, plcg1, plch2a, plekhg5a, plin1, plk1, plp1a, plp2b, plpp7a, plppr3b, plppr5b, plrdgb, pls3, plxdc2b, plxna1a, plxna4, plxnb1a, plxnb1b, plxnb2a.1, plxnb3, pmelb, podxl, pof1b, pofut4, pold1, poln, polr1a, pora, postna, postnb, pparab, ppef1, ppfia2, pphln1, ppid, ppil2, ppip5k1a, ppip5k2, ppm1e, ppme1, ppp1cc, ppp1r12c, ppp1r13bb, ppp1r14ba, ppp1r9ba, ppp2cab, ppp2r2bb, ppp2r2ca, ppp2r3b, ppp2r3c, ppp2r5a, ppp2r5d, ppp2r5ea, ppp3ca, ppp3cb, ppp3ccb (PMID 30906313)
